# S-adenosyl-L-methionine:ecgonone O-methyltransferase
KEGG reaction R13502

Equation
S-Adenosyl-L-methionine + Ecgonone <=> S-Adenosyl-L-homocysteine + Ecgonone methyl ester

Compounds
* S-Adenosyl-L-methionine (C00019, C15H22N6O5S)
* S-Adenosyl-L-homocysteine (C00021, C14H20N6O5S)
* Ecgonone methyl ester (C20371, C10H15NO3)
* Ecgonone (C23036, C9H13NO3)

Pathways
* Tropane, piperidine and pyridine alkaloid biosynthesis (map00960)
* Metabolic pathways (map01100)
* Biosynthesis of secondary metabolites (map01110)

Enzymes
* methylecgonone synthase (EC 2.1.1.403)

Orthologs
* methylecgonone synthase (MT4, K28316)
